Pathway figure: Human Sperm Remain Motile After a Temporary Energy Restriction but do Not Undergo Capacitation-Related Events
Paper: Human Sperm Remain Motile After a Temporary Energy Restriction but do Not Undergo Capacitation-Related Events. Clara I. Marín-Briggiler, et al. Front Cell Dev Biol. 2021;9:777086. PMC8633110, F7

Caption: Simplified model of the molecular mechanisms underlying sperm incubation in the presence and absence of exogenous nutrients. 1) In NUTR condition, glucose is transported into sperm through GLUT and other active transporters, and enters the glycolytic pathway, producing ATP. The final product of glycolysis is pyruvate, which can be converted to lactate by LDH. 2) Exogenous pyruvate and lactate can also enter sperm plasma membrane by MCT and be transported to the mitochondria for further metabolization by the Krebs cycle and OXPHOS, which also generate ATP. 3) Influx of HCO3− stimulates Adcy10 with the production of cAMP and activation of PKA, which in turn, provokes the phosphorylation of substrates. 4) Under this condition, Ca2+ enters sperm mainly through CatSper channels and [Ca2+]i levels are regulated by ATP-driven pumps (PMCA4 and SERCA). As a result, sperm can maintain motility and develop hyperactivation. 5) In the absence of exogenous substrates, ATP would be produced by fatty acid oxidation and/or by amino acid metabolism. Such ATP allows the production of sufficient levels of cAMP to stimulate pPKAs. 6) Decreased ATP concentrations inhibit the normal operation of Ca2+ pumps and transporters, increasing the [Ca2+]i. All these events allow the development of motility but not hyperactivation. 7) In STRV, the addition of CCCP, ROT and AA blocks OXPHOS, resulting in motility loss. To simplify this model, transporters and some enzymes are named by generic terms. Filled arrows indicate activation; dotted arrows show hypothetic pathways. NUTR, medium supplemented with glucose, pyruvate and lactate; GLUT, glucose transporter; LDH, lactate dehydrogenase; MCT, monocarboxylate transporter; PMCA4, plasma membrane Calcium ATPase 4; SERCA, sarcoplasmic/endoplasmic reticulum Ca2+ ATPases; Acetyl-CoA, acetyl coenzyme A; OXPHOS, oxidative phosphorylation; ETC, mitochondrial electron transport chain; Adcy10, atypical soluble adenylyl cyclase; PKA, protein kinase A; pPKAs, phosphorylation in PKA substrates; pY, phosphorylation on tyrosine residues; STRV, starving conditions; CTP1, carnitine palmitoyl transferase I; CCCP, carbonyl cyanide p-chlorophenylhydrazone (a mitochondrial uncoupler); ROT, rotenone (inhibitor of ETC complex I); AA, antimycin A (inhibitor of ETC complex III).
